# sushi domain-containing protein 2
KEGG ortholog K23820
Symbol: SUSD2

Functional classification:
* KEGG Orthology (KO) > Brite Hierarchies > Protein families: signaling and cellular processes > Domain-containing proteins not elsewhere classified
* Domain-containing proteins not elsewhere classified > Other domain-containing proteins > Sushi domain-containing proteins

Genes in model organisms:
* Homo sapiens (human): SUSD2
* Mus musculus (house mouse): Susd2
* Drosophila melanogaster (fruit fly): mesh
* Caenorhabditis elegans (nematode): K03H1.5
* Rattus norvegicus (rat): Susd2
* Danio rerio (zebrafish): susd2

References:
* Watson AP et al. Multiple functions of sushi domain containing 2 (SUSD2) in breast tumorigenesis. Mol Cancer Res 11:74-85 (2013) PMID:23131994
